Organism: Homo sapiens
Source: DIANA-TarBase

Experimentally supported targets (158):
F13A1, NBN, SDE2, NUDT21, PPP1R18, LY75, PCGF5, IFI44L, CTSC, IRF1, DVL3, CASP2, PPM1K, MTNAP1, ZNF431, RORA, SYNCRIP, EAF1, CPEB3, RPA2, CCDC47, TLCD4, E2F7, ATP1B1, MYLIP,
DNAJB14, PRDM1, FYTTD1, PKN2, ACSL4, IFT38, PARP16, FAM219B, UBE2A, REV3L, PUM2, ABHD2, ITGB8, RESF1, TP53INP1, LNPEP, RIOK3, TMPO, SOS1, ITGAV, SPATS2, ATM, ISOC1, EID3, STK17B,
HIVEP2, PBX3, OSTM1, SYNRG, DCP1A, ARL6IP1, TRA2B, NUDT3, RFX7, TMED7, SERBP1, PPP1R27, ENPP4, KRAS, FOXO1, MMD, CELF2, CEP70, PELI1, DUSP7, ARPP19, CTNNB1, SPOPL, TRIM59, DBNDD1,
NIN, DCP2, PCNX4, MBNL1, CPNE8, URB2, BAX, GFPT1, ACTB, ZNF124, TMED4, BCLAF3, HYCC1, ZCCHC14, RBBP9, CAPN2, APAF1, STOM, FAM217B, ZMYM5, PHTF2, ECHDC1, TAOK3, ZMAT3, SLC4A7,
KLF13, KIAA0040, PRRC1, GNA13, ZBTB38, RPRD1A, USP4, FAM135A, FAM78A, NUP54, PTEN, KLHL36, ZC3H12C, BCLAF1, CYP27C1, NETO2, MIDEAS, BMP2K, LIG4, SIRT1, SPATA13, TULP4, QNG1, MIGA1, ADNP2,
RALGAPB, MAP3K20, FOXN2, PIK3R1, CREB3L2, LSM8, BACH1, CEMIP2, UBE4A, MEF2A, ITGAE, TRERF1, SLC12A2, DDIT4, RDX, TMEM214, LRP6, DIP2B, CGAS, G3BP1, TBCEL, ANP32A, SLC15A4, NUP155, FBXO21,
GPALPP1, BRWD1, ADAM17, OAS2, ARID3A, MX1, AKAP5, DUSP5

microRNA: hsa-miR-548c-5p
